A compound

Properties:
- Formula: C26H28O14
- Exact mass: 564.1479
- Mol weight: 564.49

Classification:
- Lipids > PK  Polyketides > PK12 Flavonoids > PK1211 Flavones and Flavonols
- Phytochemical compounds > Flavonoids > Flavonoids > Flavones
- Glycosides > C-glycosides

Name of this compound: Neoschaftoside
KEGG compound C10110

Cross-references:
- CAS: 61328-41-4
- PubChem: 12296
- LIPIDMAPS: LMPK12110244
- KNApSAcK: C00006382
- NIKKAJI: J1.944.441D
